Relations of Homo sapiens LINC01324 in Comparative Toxicogenomics Database, through Pathway Commons

LINC01324 is affected by aflatoxin B1 [PMID 30157460].